2,4,5,2',5'-pentachlorobiphenyl (part 9 of 17)
Mus musculus, Comparative Toxicogenomics Database, MeSH C009828

- [2,4,4'-trichlorobiphenyl co-treated with 2,5,2',5'-tetrachlorobiphenyl co-treated with 2,4,5,2',5'-pentachlorobiphenyl co-treated with 2,2',3',4,4',5-hexachlorobiphenyl co-treated with 2,4,5,2',4',5'-hexachlorobiphenyl co-treated with PCB 180] results in increased expression of LRRC55 mRNA (PMID 25510870)
- [2,4,4'-trichlorobiphenyl co-treated with 2,5,2',5'-tetrachlorobiphenyl co-treated with 2,4,5,2',5'-pentachlorobiphenyl co-treated with 2,2',3',4,4',5-hexachlorobiphenyl co-treated with 2,4,5,2',4',5'-hexachlorobiphenyl co-treated with PCB 180] results in increased expression of LRRC72 mRNA (PMID 25510870)
- [2,4,4'-trichlorobiphenyl co-treated with 2,5,2',5'-tetrachlorobiphenyl co-treated with 2,4,5,2',5'-pentachlorobiphenyl co-treated with 2,2',3',4,4',5-hexachlorobiphenyl co-treated with 2,4,5,2',4',5'-hexachlorobiphenyl co-treated with PCB 180] results in increased expression of LRRN3 mRNA (PMID 25510870)
- [2,4,4'-trichlorobiphenyl co-treated with 2,5,2',5'-tetrachlorobiphenyl co-treated with 2,4,5,2',5'-pentachlorobiphenyl co-treated with 2,2',3',4,4',5-hexachlorobiphenyl co-treated with 2,4,5,2',4',5'-hexachlorobiphenyl co-treated with PCB 180] results in decreased expression of LRRTM3 mRNA (PMID 25510870)
- [2,4,4'-trichlorobiphenyl co-treated with 2,5,2',5'-tetrachlorobiphenyl co-treated with 2,4,5,2',5'-pentachlorobiphenyl co-treated with 2,2',3',4,4',5-hexachlorobiphenyl co-treated with 2,4,5,2',4',5'-hexachlorobiphenyl co-treated with PCB 180] results in decreased expression of LTA mRNA (PMID 25510870)
- [2,4,4'-trichlorobiphenyl co-treated with 2,5,2',5'-tetrachlorobiphenyl co-treated with 2,4,5,2',5'-pentachlorobiphenyl co-treated with 2,2',3',4,4',5-hexachlorobiphenyl co-treated with 2,4,5,2',4',5'-hexachlorobiphenyl co-treated with PCB 180] results in increased expression of LTN1 mRNA (PMID 25510870)
- [2,4,4'-trichlorobiphenyl co-treated with 2,5,2',5'-tetrachlorobiphenyl co-treated with 2,4,5,2',5'-pentachlorobiphenyl co-treated with 2,2',3',4,4',5-hexachlorobiphenyl co-treated with 2,4,5,2',4',5'-hexachlorobiphenyl co-treated with PCB 180] results in decreased expression of LURAP1 mRNA (PMID 25510870)
- [2,4,4'-trichlorobiphenyl co-treated with 2,5,2',5'-tetrachlorobiphenyl co-treated with 2,4,5,2',5'-pentachlorobiphenyl co-treated with 2,2',3',4,4',5-hexachlorobiphenyl co-treated with 2,4,5,2',4',5'-hexachlorobiphenyl co-treated with PCB 180] results in increased expression of LURAP1L mRNA (PMID 25510870)
- [2,4,4'-trichlorobiphenyl co-treated with 2,5,2',5'-tetrachlorobiphenyl co-treated with 2,4,5,2',5'-pentachlorobiphenyl co-treated with 2,2',3',4,4',5-hexachlorobiphenyl co-treated with 2,4,5,2',4',5'-hexachlorobiphenyl co-treated with PCB 180] results in decreased expression of LYNX1 mRNA (PMID 25510870)
- [2,4,4'-trichlorobiphenyl co-treated with 2,5,2',5'-tetrachlorobiphenyl co-treated with 2,4,5,2',5'-pentachlorobiphenyl co-treated with 2,2',3',4,4',5-hexachlorobiphenyl co-treated with 2,4,5,2',4',5'-hexachlorobiphenyl co-treated with PCB 180] results in decreased expression of LYPD1 mRNA (PMID 25510870)
- [2,4,4'-trichlorobiphenyl co-treated with 2,5,2',5'-tetrachlorobiphenyl co-treated with 2,4,5,2',5'-pentachlorobiphenyl co-treated with 2,2',3',4,4',5-hexachlorobiphenyl co-treated with 2,4,5,2',4',5'-hexachlorobiphenyl co-treated with PCB 180] results in increased expression of MAB21L1 mRNA (PMID 25510870)
- [2,4,4'-trichlorobiphenyl co-treated with 2,5,2',5'-tetrachlorobiphenyl co-treated with 2,4,5,2',5'-pentachlorobiphenyl co-treated with 2,2',3',4,4',5-hexachlorobiphenyl co-treated with 2,4,5,2',4',5'-hexachlorobiphenyl co-treated with PCB 180] results in increased expression of MAB21L2 mRNA (PMID 25510870)
- [2,4,4'-trichlorobiphenyl co-treated with 2,5,2',5'-tetrachlorobiphenyl co-treated with 2,4,5,2',5'-pentachlorobiphenyl co-treated with 2,2',3',4,4',5-hexachlorobiphenyl co-treated with 2,4,5,2',4',5'-hexachlorobiphenyl co-treated with PCB 180] results in decreased expression of MACROD1 mRNA (PMID 25510870)
- [2,4,4'-trichlorobiphenyl co-treated with 2,5,2',5'-tetrachlorobiphenyl co-treated with 2,4,5,2',5'-pentachlorobiphenyl co-treated with 2,2',3',4,4',5-hexachlorobiphenyl co-treated with 2,4,5,2',4',5'-hexachlorobiphenyl co-treated with PCB 180] results in decreased expression of MACROD2 mRNA (PMID 25510870)
- [2,4,4'-trichlorobiphenyl co-treated with 2,5,2',5'-tetrachlorobiphenyl co-treated with 2,4,5,2',5'-pentachlorobiphenyl co-treated with 2,2',3',4,4',5-hexachlorobiphenyl co-treated with 2,4,5,2',4',5'-hexachlorobiphenyl co-treated with PCB 180] results in increased expression of MAD2L1 mRNA (PMID 25510870)
- [2,4,4'-trichlorobiphenyl co-treated with 2,5,2',5'-tetrachlorobiphenyl co-treated with 2,4,5,2',5'-pentachlorobiphenyl co-treated with 2,2',3',4,4',5-hexachlorobiphenyl co-treated with 2,4,5,2',4',5'-hexachlorobiphenyl co-treated with PCB 180] results in increased expression of MAGEB16 mRNA (PMID 25510870)
- [2,4,4'-trichlorobiphenyl co-treated with 2,5,2',5'-tetrachlorobiphenyl co-treated with 2,4,5,2',5'-pentachlorobiphenyl co-treated with 2,2',3',4,4',5-hexachlorobiphenyl co-treated with 2,4,5,2',4',5'-hexachlorobiphenyl co-treated with PCB 180] results in increased expression of MAGI1 mRNA (PMID 25510870)
- [2,4,4'-trichlorobiphenyl co-treated with 2,5,2',5'-tetrachlorobiphenyl co-treated with 2,4,5,2',5'-pentachlorobiphenyl co-treated with 2,2',3',4,4',5-hexachlorobiphenyl co-treated with 2,4,5,2',4',5'-hexachlorobiphenyl co-treated with PCB 180] results in increased expression of MAGIX mRNA (PMID 25510870)
- [2,4,4'-trichlorobiphenyl co-treated with 2,5,2',5'-tetrachlorobiphenyl co-treated with 2,4,5,2',5'-pentachlorobiphenyl co-treated with 2,2',3',4,4',5-hexachlorobiphenyl co-treated with 2,4,5,2',4',5'-hexachlorobiphenyl co-treated with PCB 180] results in decreased expression of MAL2 mRNA (PMID 25510870)
- [2,4,4'-trichlorobiphenyl co-treated with 2,5,2',5'-tetrachlorobiphenyl co-treated with 2,4,5,2',5'-pentachlorobiphenyl co-treated with 2,2',3',4,4',5-hexachlorobiphenyl co-treated with 2,4,5,2',4',5'-hexachlorobiphenyl co-treated with PCB 180] results in increased expression of MAMSTR mRNA (PMID 25510870)
- [2,4,4'-trichlorobiphenyl co-treated with 2,5,2',5'-tetrachlorobiphenyl co-treated with 2,4,5,2',5'-pentachlorobiphenyl co-treated with 2,2',3',4,4',5-hexachlorobiphenyl co-treated with 2,4,5,2',4',5'-hexachlorobiphenyl co-treated with PCB 180] results in decreased expression of MAN1A mRNA (PMID 25510870)
- [2,4,4'-trichlorobiphenyl co-treated with 2,5,2',5'-tetrachlorobiphenyl co-treated with 2,4,5,2',5'-pentachlorobiphenyl co-treated with 2,2',3',4,4',5-hexachlorobiphenyl co-treated with 2,4,5,2',4',5'-hexachlorobiphenyl co-treated with PCB 180] results in increased expression of MANBAL mRNA (PMID 25510870)
- [2,4,4'-trichlorobiphenyl co-treated with 2,5,2',5'-tetrachlorobiphenyl co-treated with 2,4,5,2',5'-pentachlorobiphenyl co-treated with 2,2',3',4,4',5-hexachlorobiphenyl co-treated with 2,4,5,2',4',5'-hexachlorobiphenyl co-treated with PCB 180] results in increased expression of MAP1B mRNA (PMID 25510870)
- [2,4,4'-trichlorobiphenyl co-treated with 2,5,2',5'-tetrachlorobiphenyl co-treated with 2,4,5,2',5'-pentachlorobiphenyl co-treated with 2,2',3',4,4',5-hexachlorobiphenyl co-treated with 2,4,5,2',4',5'-hexachlorobiphenyl co-treated with PCB 180] results in increased expression of MAP3K1 mRNA (PMID 25510870)
- [2,4,4'-trichlorobiphenyl co-treated with 2,5,2',5'-tetrachlorobiphenyl co-treated with 2,4,5,2',5'-pentachlorobiphenyl co-treated with 2,2',3',4,4',5-hexachlorobiphenyl co-treated with 2,4,5,2',4',5'-hexachlorobiphenyl co-treated with PCB 180] results in increased expression of MAP6 mRNA (PMID 25510870)
- [2,4,4'-trichlorobiphenyl co-treated with 2,5,2',5'-tetrachlorobiphenyl co-treated with 2,4,5,2',5'-pentachlorobiphenyl co-treated with 2,2',3',4,4',5-hexachlorobiphenyl co-treated with 2,4,5,2',4',5'-hexachlorobiphenyl co-treated with PCB 180] results in decreased expression of MAP7 mRNA (PMID 25510870)
- [2,4,4'-trichlorobiphenyl co-treated with 2,5,2',5'-tetrachlorobiphenyl co-treated with 2,4,5,2',5'-pentachlorobiphenyl co-treated with 2,2',3',4,4',5-hexachlorobiphenyl co-treated with 2,4,5,2',4',5'-hexachlorobiphenyl co-treated with PCB 180] results in decreased expression of MAP7D2 mRNA (PMID 25510870)
- [2,4,4'-trichlorobiphenyl co-treated with 2,5,2',5'-tetrachlorobiphenyl co-treated with 2,4,5,2',5'-pentachlorobiphenyl co-treated with 2,2',3',4,4',5-hexachlorobiphenyl co-treated with 2,4,5,2',4',5'-hexachlorobiphenyl co-treated with PCB 180] results in increased expression of MAP7D3 mRNA (PMID 25510870)
- [2,4,4'-trichlorobiphenyl co-treated with 2,5,2',5'-tetrachlorobiphenyl co-treated with 2,4,5,2',5'-pentachlorobiphenyl co-treated with 2,2',3',4,4',5-hexachlorobiphenyl co-treated with 2,4,5,2',4',5'-hexachlorobiphenyl co-treated with PCB 180] results in increased expression of MARCHF5 mRNA (PMID 25510870)
- [2,4,4'-trichlorobiphenyl co-treated with 2,5,2',5'-tetrachlorobiphenyl co-treated with 2,4,5,2',5'-pentachlorobiphenyl co-treated with 2,2',3',4,4',5-hexachlorobiphenyl co-treated with 2,4,5,2',4',5'-hexachlorobiphenyl co-treated with PCB 180] results in decreased expression of MAS1 mRNA (PMID 25510870)
- [2,4,4'-trichlorobiphenyl co-treated with 2,5,2',5'-tetrachlorobiphenyl co-treated with 2,4,5,2',5'-pentachlorobiphenyl co-treated with 2,2',3',4,4',5-hexachlorobiphenyl co-treated with 2,4,5,2',4',5'-hexachlorobiphenyl co-treated with PCB 180] results in increased expression of MASP2 mRNA (PMID 25510870)
- [2,4,4'-trichlorobiphenyl co-treated with 2,5,2',5'-tetrachlorobiphenyl co-treated with 2,4,5,2',5'-pentachlorobiphenyl co-treated with 2,2',3',4,4',5-hexachlorobiphenyl co-treated with 2,4,5,2',4',5'-hexachlorobiphenyl co-treated with PCB 180] results in increased expression of MBNL3 mRNA (PMID 25510870)
- [2,4,4'-trichlorobiphenyl co-treated with 2,5,2',5'-tetrachlorobiphenyl co-treated with 2,4,5,2',5'-pentachlorobiphenyl co-treated with 2,2',3',4,4',5-hexachlorobiphenyl co-treated with 2,4,5,2',4',5'-hexachlorobiphenyl co-treated with PCB 180] results in increased expression of MBOAT4 mRNA (PMID 25510870)
- [2,4,4'-trichlorobiphenyl co-treated with 2,5,2',5'-tetrachlorobiphenyl co-treated with 2,4,5,2',5'-pentachlorobiphenyl co-treated with 2,2',3',4,4',5-hexachlorobiphenyl co-treated with 2,4,5,2',4',5'-hexachlorobiphenyl co-treated with PCB 180] results in increased expression of MBTD1 mRNA (PMID 25510870)
- [2,4,4'-trichlorobiphenyl co-treated with 2,5,2',5'-tetrachlorobiphenyl co-treated with 2,4,5,2',5'-pentachlorobiphenyl co-treated with 2,2',3',4,4',5-hexachlorobiphenyl co-treated with 2,4,5,2',4',5'-hexachlorobiphenyl co-treated with PCB 180] results in decreased expression of MCF2L mRNA (PMID 25510870)
- [2,4,4'-trichlorobiphenyl co-treated with 2,5,2',5'-tetrachlorobiphenyl co-treated with 2,4,5,2',5'-pentachlorobiphenyl co-treated with 2,2',3',4,4',5-hexachlorobiphenyl co-treated with 2,4,5,2',4',5'-hexachlorobiphenyl co-treated with PCB 180] results in increased expression of MCM10 mRNA (PMID 25510870)
- [2,4,4'-trichlorobiphenyl co-treated with 2,5,2',5'-tetrachlorobiphenyl co-treated with 2,4,5,2',5'-pentachlorobiphenyl co-treated with 2,2',3',4,4',5-hexachlorobiphenyl co-treated with 2,4,5,2',4',5'-hexachlorobiphenyl co-treated with PCB 180] results in increased expression of MCM2 mRNA (PMID 25510870)
- [2,4,4'-trichlorobiphenyl co-treated with 2,5,2',5'-tetrachlorobiphenyl co-treated with 2,4,5,2',5'-pentachlorobiphenyl co-treated with 2,2',3',4,4',5-hexachlorobiphenyl co-treated with 2,4,5,2',4',5'-hexachlorobiphenyl co-treated with PCB 180] results in increased expression of MCM3 mRNA (PMID 25510870)
- [2,4,4'-trichlorobiphenyl co-treated with 2,5,2',5'-tetrachlorobiphenyl co-treated with 2,4,5,2',5'-pentachlorobiphenyl co-treated with 2,2',3',4,4',5-hexachlorobiphenyl co-treated with 2,4,5,2',4',5'-hexachlorobiphenyl co-treated with PCB 180] results in increased expression of MCM4 mRNA (PMID 25510870)
- [2,4,4'-trichlorobiphenyl co-treated with 2,5,2',5'-tetrachlorobiphenyl co-treated with 2,4,5,2',5'-pentachlorobiphenyl co-treated with 2,2',3',4,4',5-hexachlorobiphenyl co-treated with 2,4,5,2',4',5'-hexachlorobiphenyl co-treated with PCB 180] results in increased expression of MCM5 mRNA (PMID 25510870)
- [2,4,4'-trichlorobiphenyl co-treated with 2,5,2',5'-tetrachlorobiphenyl co-treated with 2,4,5,2',5'-pentachlorobiphenyl co-treated with 2,2',3',4,4',5-hexachlorobiphenyl co-treated with 2,4,5,2',4',5'-hexachlorobiphenyl co-treated with PCB 180] results in increased expression of MCM6 mRNA (PMID 25510870)
- [2,4,4'-trichlorobiphenyl co-treated with 2,5,2',5'-tetrachlorobiphenyl co-treated with 2,4,5,2',5'-pentachlorobiphenyl co-treated with 2,2',3',4,4',5-hexachlorobiphenyl co-treated with 2,4,5,2',4',5'-hexachlorobiphenyl co-treated with PCB 180] results in decreased expression of MCPT4 mRNA (PMID 25510870)
- [2,4,4'-trichlorobiphenyl co-treated with 2,5,2',5'-tetrachlorobiphenyl co-treated with 2,4,5,2',5'-pentachlorobiphenyl co-treated with 2,2',3',4,4',5-hexachlorobiphenyl co-treated with 2,4,5,2',4',5'-hexachlorobiphenyl co-treated with PCB 180] results in increased expression of MCPT8 mRNA (PMID 25510870)
- [2,4,4'-trichlorobiphenyl co-treated with 2,5,2',5'-tetrachlorobiphenyl co-treated with 2,4,5,2',5'-pentachlorobiphenyl co-treated with 2,2',3',4,4',5-hexachlorobiphenyl co-treated with 2,4,5,2',4',5'-hexachlorobiphenyl co-treated with PCB 180] results in decreased expression of MCPT-PS1 mRNA (PMID 25510870)
- [2,4,4'-trichlorobiphenyl co-treated with 2,5,2',5'-tetrachlorobiphenyl co-treated with 2,4,5,2',5'-pentachlorobiphenyl co-treated with 2,2',3',4,4',5-hexachlorobiphenyl co-treated with 2,4,5,2',4',5'-hexachlorobiphenyl co-treated with PCB 180] results in decreased expression of MCTP1 mRNA (PMID 25510870)
- [2,4,4'-trichlorobiphenyl co-treated with 2,5,2',5'-tetrachlorobiphenyl co-treated with 2,4,5,2',5'-pentachlorobiphenyl co-treated with 2,2',3',4,4',5-hexachlorobiphenyl co-treated with 2,4,5,2',4',5'-hexachlorobiphenyl co-treated with PCB 180] results in decreased expression of MCU mRNA (PMID 25510870)
- [2,4,4'-trichlorobiphenyl co-treated with 2,5,2',5'-tetrachlorobiphenyl co-treated with 2,4,5,2',5'-pentachlorobiphenyl co-treated with 2,2',3',4,4',5-hexachlorobiphenyl co-treated with 2,4,5,2',4',5'-hexachlorobiphenyl co-treated with PCB 180] results in increased expression of MDGA1 mRNA (PMID 25510870)
- [2,4,4'-trichlorobiphenyl co-treated with 2,5,2',5'-tetrachlorobiphenyl co-treated with 2,4,5,2',5'-pentachlorobiphenyl co-treated with 2,2',3',4,4',5-hexachlorobiphenyl co-treated with 2,4,5,2',4',5'-hexachlorobiphenyl co-treated with PCB 180] results in decreased expression of ME3 mRNA (PMID 25510870)
- [2,4,4'-trichlorobiphenyl co-treated with 2,5,2',5'-tetrachlorobiphenyl co-treated with 2,4,5,2',5'-pentachlorobiphenyl co-treated with 2,2',3',4,4',5-hexachlorobiphenyl co-treated with 2,4,5,2',4',5'-hexachlorobiphenyl co-treated with PCB 180] results in increased expression of MELK mRNA (PMID 25510870)
- [2,4,4'-trichlorobiphenyl co-treated with 2,5,2',5'-tetrachlorobiphenyl co-treated with 2,4,5,2',5'-pentachlorobiphenyl co-treated with 2,2',3',4,4',5-hexachlorobiphenyl co-treated with 2,4,5,2',4',5'-hexachlorobiphenyl co-treated with PCB 180] results in increased expression of MEOX2 mRNA (PMID 25510870)
- [2,4,4'-trichlorobiphenyl co-treated with 2,5,2',5'-tetrachlorobiphenyl co-treated with 2,4,5,2',5'-pentachlorobiphenyl co-treated with 2,2',3',4,4',5-hexachlorobiphenyl co-treated with 2,4,5,2',4',5'-hexachlorobiphenyl co-treated with PCB 180] results in decreased expression of METRN mRNA (PMID 25510870)
- [2,4,4'-trichlorobiphenyl co-treated with 2,5,2',5'-tetrachlorobiphenyl co-treated with 2,4,5,2',5'-pentachlorobiphenyl co-treated with 2,2',3',4,4',5-hexachlorobiphenyl co-treated with 2,4,5,2',4',5'-hexachlorobiphenyl co-treated with PCB 180] results in increased expression of MEX3A mRNA (PMID 25510870)
- [2,4,4'-trichlorobiphenyl co-treated with 2,5,2',5'-tetrachlorobiphenyl co-treated with 2,4,5,2',5'-pentachlorobiphenyl co-treated with 2,2',3',4,4',5-hexachlorobiphenyl co-treated with 2,4,5,2',4',5'-hexachlorobiphenyl co-treated with PCB 180] results in increased expression of MEX3B mRNA (PMID 25510870)
- [2,4,4'-trichlorobiphenyl co-treated with 2,5,2',5'-tetrachlorobiphenyl co-treated with 2,4,5,2',5'-pentachlorobiphenyl co-treated with 2,2',3',4,4',5-hexachlorobiphenyl co-treated with 2,4,5,2',4',5'-hexachlorobiphenyl co-treated with PCB 180] results in decreased expression of MFAP3L mRNA (PMID 25510870)
- [2,4,4'-trichlorobiphenyl co-treated with 2,5,2',5'-tetrachlorobiphenyl co-treated with 2,4,5,2',5'-pentachlorobiphenyl co-treated with 2,2',3',4,4',5-hexachlorobiphenyl co-treated with 2,4,5,2',4',5'-hexachlorobiphenyl co-treated with PCB 180] results in increased expression of MFAP4 mRNA (PMID 25510870)
- [2,4,4'-trichlorobiphenyl co-treated with 2,5,2',5'-tetrachlorobiphenyl co-treated with 2,4,5,2',5'-pentachlorobiphenyl co-treated with 2,2',3',4,4',5-hexachlorobiphenyl co-treated with 2,4,5,2',4',5'-hexachlorobiphenyl co-treated with PCB 180] results in decreased expression of MFSD4A mRNA (PMID 25510870)
- [2,4,4'-trichlorobiphenyl co-treated with 2,5,2',5'-tetrachlorobiphenyl co-treated with 2,4,5,2',5'-pentachlorobiphenyl co-treated with 2,2',3',4,4',5-hexachlorobiphenyl co-treated with 2,4,5,2',4',5'-hexachlorobiphenyl co-treated with PCB 180] results in decreased expression of MGAT4E mRNA (PMID 25510870)
- [2,4,4'-trichlorobiphenyl co-treated with 2,5,2',5'-tetrachlorobiphenyl co-treated with 2,4,5,2',5'-pentachlorobiphenyl co-treated with 2,2',3',4,4',5-hexachlorobiphenyl co-treated with 2,4,5,2',4',5'-hexachlorobiphenyl co-treated with PCB 180] results in decreased expression of MGAT5 mRNA (PMID 25510870)
- [2,4,4'-trichlorobiphenyl co-treated with 2,5,2',5'-tetrachlorobiphenyl co-treated with 2,4,5,2',5'-pentachlorobiphenyl co-treated with 2,2',3',4,4',5-hexachlorobiphenyl co-treated with 2,4,5,2',4',5'-hexachlorobiphenyl co-treated with PCB 180] results in decreased expression of MGST3 mRNA (PMID 25510870)
- [2,4,4'-trichlorobiphenyl co-treated with 2,5,2',5'-tetrachlorobiphenyl co-treated with 2,4,5,2',5'-pentachlorobiphenyl co-treated with 2,2',3',4,4',5-hexachlorobiphenyl co-treated with 2,4,5,2',4',5'-hexachlorobiphenyl co-treated with PCB 180] results in increased expression of MHRT mRNA (PMID 25510870)
- [2,4,4'-trichlorobiphenyl co-treated with 2,5,2',5'-tetrachlorobiphenyl co-treated with 2,4,5,2',5'-pentachlorobiphenyl co-treated with 2,2',3',4,4',5-hexachlorobiphenyl co-treated with 2,4,5,2',4',5'-hexachlorobiphenyl co-treated with PCB 180] results in decreased expression of MICAL2 mRNA (PMID 25510870)
- [2,4,4'-trichlorobiphenyl co-treated with 2,5,2',5'-tetrachlorobiphenyl co-treated with 2,4,5,2',5'-pentachlorobiphenyl co-treated with 2,2',3',4,4',5-hexachlorobiphenyl co-treated with 2,4,5,2',4',5'-hexachlorobiphenyl co-treated with PCB 180] results in increased expression of MIR17HG mRNA (PMID 25510870)
- [2,4,4'-trichlorobiphenyl co-treated with 2,5,2',5'-tetrachlorobiphenyl co-treated with 2,4,5,2',5'-pentachlorobiphenyl co-treated with 2,2',3',4,4',5-hexachlorobiphenyl co-treated with 2,4,5,2',4',5'-hexachlorobiphenyl co-treated with PCB 180] results in increased expression of MIRG mRNA (PMID 25510870)
- [2,4,4'-trichlorobiphenyl co-treated with 2,5,2',5'-tetrachlorobiphenyl co-treated with 2,4,5,2',5'-pentachlorobiphenyl co-treated with 2,2',3',4,4',5-hexachlorobiphenyl co-treated with 2,4,5,2',4',5'-hexachlorobiphenyl co-treated with PCB 180] results in increased expression of MIS18A mRNA (PMID 25510870)
- [2,4,4'-trichlorobiphenyl co-treated with 2,5,2',5'-tetrachlorobiphenyl co-treated with 2,4,5,2',5'-pentachlorobiphenyl co-treated with 2,2',3',4,4',5-hexachlorobiphenyl co-treated with 2,4,5,2',4',5'-hexachlorobiphenyl co-treated with PCB 180] results in increased expression of MKI67 mRNA (PMID 25510870)
- [2,4,4'-trichlorobiphenyl co-treated with 2,5,2',5'-tetrachlorobiphenyl co-treated with 2,4,5,2',5'-pentachlorobiphenyl co-treated with 2,2',3',4,4',5-hexachlorobiphenyl co-treated with 2,4,5,2',4',5'-hexachlorobiphenyl co-treated with PCB 180] results in decreased expression of MLIP mRNA (PMID 25510870)
- [2,4,4'-trichlorobiphenyl co-treated with 2,5,2',5'-tetrachlorobiphenyl co-treated with 2,4,5,2',5'-pentachlorobiphenyl co-treated with 2,2',3',4,4',5-hexachlorobiphenyl co-treated with 2,4,5,2',4',5'-hexachlorobiphenyl co-treated with PCB 180] results in increased expression of MLXIP mRNA (PMID 25510870)
- [2,4,4'-trichlorobiphenyl co-treated with 2,5,2',5'-tetrachlorobiphenyl co-treated with 2,4,5,2',5'-pentachlorobiphenyl co-treated with 2,2',3',4,4',5-hexachlorobiphenyl co-treated with 2,4,5,2',4',5'-hexachlorobiphenyl co-treated with PCB 180] results in decreased expression of MMAB mRNA (PMID 25510870)
- [2,4,4'-trichlorobiphenyl co-treated with 2,5,2',5'-tetrachlorobiphenyl co-treated with 2,4,5,2',5'-pentachlorobiphenyl co-treated with 2,2',3',4,4',5-hexachlorobiphenyl co-treated with 2,4,5,2',4',5'-hexachlorobiphenyl co-treated with PCB 180] results in decreased expression of MMP27 mRNA (PMID 25510870)
- [2,4,4'-trichlorobiphenyl co-treated with 2,5,2',5'-tetrachlorobiphenyl co-treated with 2,4,5,2',5'-pentachlorobiphenyl co-treated with 2,2',3',4,4',5-hexachlorobiphenyl co-treated with 2,4,5,2',4',5'-hexachlorobiphenyl co-treated with PCB 180] results in increased expression of MMP28 mRNA (PMID 25510870)
- [2,4,4'-trichlorobiphenyl co-treated with 2,5,2',5'-tetrachlorobiphenyl co-treated with 2,4,5,2',5'-pentachlorobiphenyl co-treated with 2,2',3',4,4',5-hexachlorobiphenyl co-treated with 2,4,5,2',4',5'-hexachlorobiphenyl co-treated with PCB 180] results in decreased expression of MOBP mRNA (PMID 25510870)
- [2,4,4'-trichlorobiphenyl co-treated with 2,5,2',5'-tetrachlorobiphenyl co-treated with 2,4,5,2',5'-pentachlorobiphenyl co-treated with 2,2',3',4,4',5-hexachlorobiphenyl co-treated with 2,4,5,2',4',5'-hexachlorobiphenyl co-treated with PCB 180] results in decreased expression of MOGAT1 mRNA (PMID 25510870)
- [2,4,4'-trichlorobiphenyl co-treated with 2,5,2',5'-tetrachlorobiphenyl co-treated with 2,4,5,2',5'-pentachlorobiphenyl co-treated with 2,2',3',4,4',5-hexachlorobiphenyl co-treated with 2,4,5,2',4',5'-hexachlorobiphenyl co-treated with PCB 180] results in decreased expression of MPTX1 mRNA (PMID 25510870)
- [2,4,4'-trichlorobiphenyl co-treated with 2,5,2',5'-tetrachlorobiphenyl co-treated with 2,4,5,2',5'-pentachlorobiphenyl co-treated with 2,2',3',4,4',5-hexachlorobiphenyl co-treated with 2,4,5,2',4',5'-hexachlorobiphenyl co-treated with PCB 180] results in decreased expression of MRAP2 mRNA (PMID 25510870)
- [2,4,4'-trichlorobiphenyl co-treated with 2,5,2',5'-tetrachlorobiphenyl co-treated with 2,4,5,2',5'-pentachlorobiphenyl co-treated with 2,2',3',4,4',5-hexachlorobiphenyl co-treated with 2,4,5,2',4',5'-hexachlorobiphenyl co-treated with PCB 180] results in increased expression of MRGPRA4 mRNA (PMID 25510870)
- [2,4,4'-trichlorobiphenyl co-treated with 2,5,2',5'-tetrachlorobiphenyl co-treated with 2,4,5,2',5'-pentachlorobiphenyl co-treated with 2,2',3',4,4',5-hexachlorobiphenyl co-treated with 2,4,5,2',4',5'-hexachlorobiphenyl co-treated with PCB 180] results in decreased expression of MRGPRB1 mRNA (PMID 25510870)
- [2,4,4'-trichlorobiphenyl co-treated with 2,5,2',5'-tetrachlorobiphenyl co-treated with 2,4,5,2',5'-pentachlorobiphenyl co-treated with 2,2',3',4,4',5-hexachlorobiphenyl co-treated with 2,4,5,2',4',5'-hexachlorobiphenyl co-treated with PCB 180] results in increased expression of MRGPRX2 mRNA (PMID 25510870)
- [2,4,4'-trichlorobiphenyl co-treated with 2,5,2',5'-tetrachlorobiphenyl co-treated with 2,4,5,2',5'-pentachlorobiphenyl co-treated with 2,2',3',4,4',5-hexachlorobiphenyl co-treated with 2,4,5,2',4',5'-hexachlorobiphenyl co-treated with PCB 180] results in decreased expression of MROH7 mRNA (PMID 25510870)
- [2,4,4'-trichlorobiphenyl co-treated with 2,5,2',5'-tetrachlorobiphenyl co-treated with 2,4,5,2',5'-pentachlorobiphenyl co-treated with 2,2',3',4,4',5-hexachlorobiphenyl co-treated with 2,4,5,2',4',5'-hexachlorobiphenyl co-treated with PCB 180] results in decreased expression of MS4A13 mRNA (PMID 25510870)
- [2,4,4'-trichlorobiphenyl co-treated with 2,5,2',5'-tetrachlorobiphenyl co-treated with 2,4,5,2',5'-pentachlorobiphenyl co-treated with 2,2',3',4,4',5-hexachlorobiphenyl co-treated with 2,4,5,2',4',5'-hexachlorobiphenyl co-treated with PCB 180] results in decreased expression of MSH4 mRNA (PMID 25510870)
- [2,4,4'-trichlorobiphenyl co-treated with 2,5,2',5'-tetrachlorobiphenyl co-treated with 2,4,5,2',5'-pentachlorobiphenyl co-treated with 2,2',3',4,4',5-hexachlorobiphenyl co-treated with 2,4,5,2',4',5'-hexachlorobiphenyl co-treated with PCB 180] results in increased expression of MSH6 mRNA (PMID 25510870)
- [2,4,4'-trichlorobiphenyl co-treated with 2,5,2',5'-tetrachlorobiphenyl co-treated with 2,4,5,2',5'-pentachlorobiphenyl co-treated with 2,2',3',4,4',5-hexachlorobiphenyl co-treated with 2,4,5,2',4',5'-hexachlorobiphenyl co-treated with PCB 180] results in increased expression of MSR1 mRNA (PMID 25510870)
- [2,4,4'-trichlorobiphenyl co-treated with 2,5,2',5'-tetrachlorobiphenyl co-treated with 2,4,5,2',5'-pentachlorobiphenyl co-treated with 2,2',3',4,4',5-hexachlorobiphenyl co-treated with 2,4,5,2',4',5'-hexachlorobiphenyl co-treated with PCB 180] results in increased expression of MSS51 mRNA (PMID 25510870)
- [2,4,4'-trichlorobiphenyl co-treated with 2,5,2',5'-tetrachlorobiphenyl co-treated with 2,4,5,2',5'-pentachlorobiphenyl co-treated with 2,2',3',4,4',5-hexachlorobiphenyl co-treated with 2,4,5,2',4',5'-hexachlorobiphenyl co-treated with PCB 180] results in decreased expression of MTAG2 mRNA (PMID 25510870)
- [2,4,4'-trichlorobiphenyl co-treated with 2,5,2',5'-tetrachlorobiphenyl co-treated with 2,4,5,2',5'-pentachlorobiphenyl co-treated with 2,2',3',4,4',5-hexachlorobiphenyl co-treated with 2,4,5,2',4',5'-hexachlorobiphenyl co-treated with PCB 180] results in increased expression of MTHFR mRNA (PMID 25510870)
- [2,4,4'-trichlorobiphenyl co-treated with 2,5,2',5'-tetrachlorobiphenyl co-treated with 2,4,5,2',5'-pentachlorobiphenyl co-treated with 2,2',3',4,4',5-hexachlorobiphenyl co-treated with 2,4,5,2',4',5'-hexachlorobiphenyl co-treated with PCB 180] results in decreased expression of MTM1 mRNA (PMID 25510870)
- [2,4,4'-trichlorobiphenyl co-treated with 2,5,2',5'-tetrachlorobiphenyl co-treated with 2,4,5,2',5'-pentachlorobiphenyl co-treated with 2,2',3',4,4',5-hexachlorobiphenyl co-treated with 2,4,5,2',4',5'-hexachlorobiphenyl co-treated with PCB 180] results in increased expression of MTMR14 mRNA (PMID 25510870)
- [2,4,4'-trichlorobiphenyl co-treated with 2,5,2',5'-tetrachlorobiphenyl co-treated with 2,4,5,2',5'-pentachlorobiphenyl co-treated with 2,2',3',4,4',5-hexachlorobiphenyl co-treated with 2,4,5,2',4',5'-hexachlorobiphenyl co-treated with PCB 180] results in decreased expression of MUP6 mRNA (PMID 25510870)
- [2,4,4'-trichlorobiphenyl co-treated with 2,5,2',5'-tetrachlorobiphenyl co-treated with 2,4,5,2',5'-pentachlorobiphenyl co-treated with 2,2',3',4,4',5-hexachlorobiphenyl co-treated with 2,4,5,2',4',5'-hexachlorobiphenyl co-treated with PCB 180] results in increased expression of MXD3 mRNA (PMID 25510870)
- [2,4,4'-trichlorobiphenyl co-treated with 2,5,2',5'-tetrachlorobiphenyl co-treated with 2,4,5,2',5'-pentachlorobiphenyl co-treated with 2,2',3',4,4',5-hexachlorobiphenyl co-treated with 2,4,5,2',4',5'-hexachlorobiphenyl co-treated with PCB 180] results in increased expression of MYBL2 mRNA (PMID 25510870)
- [2,4,4'-trichlorobiphenyl co-treated with 2,5,2',5'-tetrachlorobiphenyl co-treated with 2,4,5,2',5'-pentachlorobiphenyl co-treated with 2,2',3',4,4',5-hexachlorobiphenyl co-treated with 2,4,5,2',4',5'-hexachlorobiphenyl co-treated with PCB 180] results in increased expression of MYCN mRNA (PMID 25510870)
- [2,4,4'-trichlorobiphenyl co-treated with 2,5,2',5'-tetrachlorobiphenyl co-treated with 2,4,5,2',5'-pentachlorobiphenyl co-treated with 2,2',3',4,4',5-hexachlorobiphenyl co-treated with 2,4,5,2',4',5'-hexachlorobiphenyl co-treated with PCB 180] results in decreased expression of MYH13 mRNA (PMID 25510870)
- [2,4,4'-trichlorobiphenyl co-treated with 2,5,2',5'-tetrachlorobiphenyl co-treated with 2,4,5,2',5'-pentachlorobiphenyl co-treated with 2,2',3',4,4',5-hexachlorobiphenyl co-treated with 2,4,5,2',4',5'-hexachlorobiphenyl co-treated with PCB 180] results in decreased expression of MYL7 mRNA (PMID 25510870)
- [2,4,4'-trichlorobiphenyl co-treated with 2,5,2',5'-tetrachlorobiphenyl co-treated with 2,4,5,2',5'-pentachlorobiphenyl co-treated with 2,2',3',4,4',5-hexachlorobiphenyl co-treated with 2,4,5,2',4',5'-hexachlorobiphenyl co-treated with PCB 180] results in increased expression of MYLK2 mRNA (PMID 25510870)
- [2,4,4'-trichlorobiphenyl co-treated with 2,5,2',5'-tetrachlorobiphenyl co-treated with 2,4,5,2',5'-pentachlorobiphenyl co-treated with 2,2',3',4,4',5-hexachlorobiphenyl co-treated with 2,4,5,2',4',5'-hexachlorobiphenyl co-treated with PCB 180] results in increased expression of MYO19 mRNA (PMID 25510870)
- [2,4,4'-trichlorobiphenyl co-treated with 2,5,2',5'-tetrachlorobiphenyl co-treated with 2,4,5,2',5'-pentachlorobiphenyl co-treated with 2,2',3',4,4',5-hexachlorobiphenyl co-treated with 2,4,5,2',4',5'-hexachlorobiphenyl co-treated with PCB 180] results in increased expression of MYO1B mRNA (PMID 25510870)
